Pathway: glycine biosynthesis
Organism: Neisseria meningitidis serogroup C (strain 053442)

Class: Amino-acid biosynthesis

Sub-pathway: glycine from L-serine
Step 1 of 1: Serine hydroxymethyltransferase, gene glyA (NMCC_0971), UniProt A9LYX4, EC 2.1.2.1
  (6R)-5,10-methylene-5,6,7,8-tetrahydrofolate + glycine + H2O = (6S)-5,6,7,8-tetrahydrofolate + L-serine [RHEA:15481]
  Cofactors: pyridoxal 5'-phosphate
  Location: Cytoplasm
  Function: Catalyzes the reversible interconversion of serine and glycine with tetrahydrofolate (THF) serving as the one-carbon carrier. This reaction serves as the major source of one-carbon groups required for the biosynthesis of purines, thymidylate, methionine, and other important biomolecules. Also exhibits THF-independent aldolase activity toward beta-hydroxyamino acids, producing glycine and aldehydes, via a retro-aldol mechanism.
  Evidence for the pathway: by sequence model
